Reaction: beta-L-Aldose 1-phosphate + NDP = NDP-aldose + phosphate
Not balanced or not checked.

The same reaction in each source database:
- ModelSEED: NDP + beta-L-Aldose 1-phosphate = Phosphate + H+ + NDP-aldose

Names: NDP:alpha-D-aldose-1-phosphate nucleotidyltransferase; R03143; aldose-1-phosphate nucleotidyltransferase
EC numbers: 2.7.7.37 (aldose-1-phosphate nucleotidyltransferase)
Source identifiers: ModelSEED rxn06323
MetaNetX MNXR148042
